probable transcriptional regulator (PA1328)

Organism: Pseudomonas aeruginosa PAO1
Location: Cytoplasmic
General function: regulation of transcription, DNA-templated
Specific function: sequence-specific DNA binding transcription factor activity